# Protein Kinase (PK) Superfamily (Transporter Classification Database)

Protein kinase domains are sometimes found in transport proteins. These include TC#s 1.A.87.2.1-6, 1.A.105.1.1, 1.C.104.2.4, 1.C.127.1.7 1.E.43.3.3, 1.I.1.1.3 (with four such proteins in this system), 8.A.23.1.7, 8.A.24.1.11, 8.A.104.1., 8.A.105.1.1, 9.A.15.1.1, 9.B.45.1.3, 9.B.106.3.1-3, and 9.B.321.1.1. Some of these proteins have channel/transport domains distinct from the kinase domains.
1.A.87 - The Mechanosensitive Calcium Channel (MCA) Family
8.A.23 - The Basigin (Basigin) Family
8.A.85 - The Guanylate Cyclase (GC) Family
8.A.104 - The 5'-AMP-activated protein kinase (AMPK) Family
9.A.15 - The Autophagy-related Phagophore-formation Transporter (APT) Family